Arginine and Proline Metabolism in Lacticaseibacillus casei
Subsystem of Koduru2022 - Lactobacillus casei subsp. casei ATCC 393 (BioModels MODEL2210190001), a genome-scale metabolic model of Lacticaseibacillus casei. It holds 3 reactions and 4 genes.

1. acetylornithine deacetylase, EC 3.5.1.16
   N2-Acetyl-L-ornithine + H2O → Acetate + L-Ornithine  (cytoplasm)
   Genes: COBRAProtein433 [LBCZ_RS08585]

2. L ornithine carboxy lyase putrescine forming, EC 4.1.1.17
   H+ + L-Ornithine → CO2 + Putrescine  (cytoplasm)
   Genes: COBRAProtein651 [LBCZ_RS07855] or COBRAProtein179 [LBCZ_RS00190]

3. pyrroline-5-carboxylate reductase, EC 1.5.1.2
   1-Pyrroline-5-carboxylate + 2 H+ + NADPH → NADP+ + L-Proline  (cytoplasm)
   Genes: COBRAProtein436 [LBCZ_RS08665]